Pathway figure: Flotillins are novel scaffolding proteins for the ERK/MAPK pathway
Paper: Mitogen-Activated Protein (MAP) Kinase Scaffolding Proteins: A Recount. Melanie Meister, et al. Int J Mol Sci. 2013 Mar;14(3):4854-4884. PMC3634400, F3

Caption: Flotillins are novel scaffolding proteins for the ERK/MAPK pathway. Both flotillins associate with the epidermal growth factor receptor (EGFR) and are necessary for a proper activation of the receptor and its downstream MAPK signaling pathway. Flotillin-1, which is found in hetero-oligomers with flotillin-2, is a scaffolding protein for C-Raf, MAPK/ERK kinase 1 (MEK1) and extracellular signal-regulated kinase 2 (ERK2) independently of kinase suppressor of Ras (KSR1). A nuclear target gene of the flotillin scaffolded MAPK cascade is cyclin D1, but flotillins can also influence cytosolic ERK activity.
